Curated chemical-gene interactions, Comparative Toxicogenomics Database
Organism: Equus caballus

Interactions in context:
- the compound inhibits the reaction [MB protein modified form results in increased oxidation of Arachidonic Acid] (PMID 2498331)
- the compound inhibits the reaction [[MB protein modified form results in increased oxidation of Arachidonic Acid] which results in increased chemical synthesis of Malondialdehyde] (PMID 2498331)

Compound: Masoprocol (MeSH D009637)
